Glycogen biosynthetic process (Mouse)
Organism: Mus musculus
Type: Gene Ontology causal activity model
Sourced from: gomodel:R-HSA-3322077
Gene products: Epm2a, Gbe1, Gyg1, Gys1, Gys2, Nhlrc1, Pgm1, Pgm2, Ppp1r3c, Ugp2

Activities in causal order:
1. phosphoglucomutase activity, enabled by Pgm1 [MGI:MGI:53794, MGI:MGI:54917, MGI:MGI:55148, MGI:MGI:60212, PMID 4646763, PMID 5392465, PMID 7323947, PMID 7444718]
   occurs in: cytosol
   part of: glycogen biosynthetic process [PMID 28882528]
   provides input for step 3 (Ugp2 UTP:glucose-1-phosphate uridylyltransferase activity)

2. phosphoglucomutase activity, enabled by Pgm2 [MGI:MGI:53794, MGI:MGI:54049, MGI:MGI:54917, MGI:MGI:55098, MGI:MGI:55148, MGI:MGI:60212, PMID 1180875, PMID 4646763, PMID 5392465, PMID 6457600, PMID 7323947, PMID 7444718]
   occurs in: cytosol
   part of: glycogen biosynthetic process [PMID 24265765]
   provides input for step 3 (Ugp2 UTP:glucose-1-phosphate uridylyltransferase activity)

3. UTP:glucose-1-phosphate uridylyltransferase activity, enabled by Ugp2 [PMID 31820119, PMID 32286295]
   part of: glycogen biosynthetic process [PMID 32286295, PMID 34330832]
   provides input for step 4 (Gyg1 glycogenin glucosyltransferase activity)

4. glycogenin glucosyltransferase activity, enabled by Gyg1 [PMID 28683291]
   part of: glycogen biosynthetic process [PMID 33219378]
   provides input for step 6 (Gys1 alpha-1,4-glucan glucosyltransferase (UDP-glucose donor) activity); step 5 (Gys2 alpha-1,4-glucan glucosyltransferase (UDP-glucose donor) activity)

5. alpha-1,4-glucan glucosyltransferase (UDP-glucose donor) activity, enabled by Gys2 [PMID 23990365]
   occurs in: cytosol [PMID 23990365]
   part of: glycogen biosynthetic process [PMID 28483921]
   provides input for step 7 (Gbe1 1,4-alpha-glucan branching enzyme activity)

6. alpha-1,4-glucan glucosyltransferase (UDP-glucose donor) activity, enabled by Gys1 [MGI:MGI:3052259, PMID 15282316, PMID 20300197, PMID 31693883]
   part of: glycogen biosynthetic process [PMID 20300197, PMID 33219378]
   provides input for step 7 (Gbe1 1,4-alpha-glucan branching enzyme activity)

7. 1,4-alpha-glucan branching enzyme activity, enabled by Gbe1 [PMID 21856731]
   occurs in: cytosol [PMID 21856731]
   part of: glycogen biosynthetic process [PMID 21075835, PMID 21856731, PMID 31042462]
   provides input for step 8 (Ppp1r3c molecular adaptor activity)

8. molecular adaptor activity, enabled by Ppp1r3c [PMID 12727934, PMID 9045612]
   occurs in: cytosol [PMID 9045612]
   part of: glycogen biosynthetic process [PMID 9045612]
   directly positively regulates (+) step 9 (Gys1 glycogen synthase activity, transferring glucose-1-phosphate)

9. glycogen synthase activity, transferring glucose-1-phosphate, enabled by Gys1 [PMID 17118331, PMID 21356517]
   occurs in: cytosol [PMID 17952067, PMID 9045612]
   part of: glycogen biosynthetic process [PMID 17118331, PMID 21356517]
   provides input for step 10 (Epm2a carbohydrate phosphatase activity)

10. carbohydrate phosphatase activity, enabled by Epm2a [PMID 18040046]
   occurs in: cytosol [PMID 22669944]
   part of: glycogen biosynthetic process [PMID 17118331, PMID 18040046, PMID 31042462]
   provides input for step 11 (Nhlrc1 ubiquitin-protein transferase activity)

11. ubiquitin-protein transferase activity, enabled by Nhlrc1 [PMID 15930137]
   part of: glycogen biosynthetic process [PMID 20538597, PMID 31042462]; ubiquitin-dependent protein catabolic process [PMID 15930137]